Pathway figure: Analogous model of T cell longevity (left panel)
Paper: Metabolism in T cell activation and differentiation. Erika L Pearce. Curr Opin Immunol. ;22(3):314-320. PMC4486663, F3
Text mining of the figure suggests these Homo sapiens genes: PRKAA2, PRKAA1, PRKAB1, PRKAB2, PRKAG2, PRKAG1, MTOR, PRKAG3

Caption: Analogous model of T cell longevity (left panel). The mTOR inhibitor rapamycin and the AMPK activator metformin have both been shown to promote the development of long-lived memory CD8 T cells. Longevity pathway (right panel). A conserved signaling cascade controls life span in yeast, worms, flies, and mice (figure adapted from []).
